MNXR162978: Metabolism (Formation/Degradation) of ThrIleArg

Reaction: L-threonine + L-isoleucine + L-arginine = Threonyl-Isoleucyl-Arginine + 2 H2O
Mass and charge balanced.

The same reaction in each source database:
- BiGG THRILEARGr (Metabolism (Formation/Degradation) of ThrIleArg): L-Arginine + L-Isoleucine + L-Threonine = 2 H2O H2O + Threonyl-Isoleucyl-Arginine
